# High-throughput cluster 246
Organism: Saccharomyces cerevisiae S288C
Source: YHTP2008, clusters from affinity purification and mass spectrometry

Subunits:
BUD22
YGR271CA